Curated chemical-gene interactions, Comparative Toxicogenomics Database
Organism: Oncorhynchus mykiss

Effects on cell and tissue processes:
- the compound results in decreased cell growth, in Liver, Cell Line, Tumor (PMID 30716354)

Compound: beauvericin (MeSH C004456)
